Berzins2022 - Crypthecodinium cohnii medium scale model (BioModels MODEL2112300001): Propanoate metabolism
Organism: Crypthecodinium cohnii
4 reactions.

- ATP + CoA + Succinate <-> Succinyl-CoA + ADP + Orthophosphate in the mitochondrion. Succinyl-CoA ligase (GDP-forming) (EC 6.2.1.4), no gene assigned. Rhea 22123; KEGG R00432. Included by getKEGGModelForOrganism (using HMMs)
- ATP + Acetyl-CoA + HCO3- <-> ADP + Orthophosphate + Malonyl-CoA in the cytoplasm. Acetyl-CoA carboxylase (EC 6.4.1.2), no gene assigned. Rhea 11311; KEGG R00742. Included by getKEGGModelForOrganism (using HMMs)
- NAD+ + CoA + (S)-Methylmalonate semialdehyde <-> NADH + CO2 + H+ + Propanoyl-CoA in the cytoplasm. (S)-Methylmalonate semialdehyde:NAD+ oxidoreductase (CoA-propanoylating) (EC 1.2.1.27), no gene assigned. Rhea 31050; KEGG R00935. Included by getKEGGModelForOrganism (using HMMs)
- NAD+ + Enzyme N6-(dihydrolipoyl)lysine <-> NADH + H+ + Enzyme N6-(lipoyl)lysine in the cytoplasm. enzyme N6-(dihydrolipoyl)lysine:NAD+ oxidoreductase (EC 1.8.1.4), no gene assigned. Rhea 15048; KEGG R07618. Included by getKEGGModelForOrganism (using HMMs)